Target: complement C3

Ligands:
1. Approved drug: pegcetacoplan (inhibitor, inhibition; pKd 7.9; human; PMID 34147650)
2. AMY-101 (inhibitor, inhibition; pKd 9.3; human; PMID 22795972)
3. compstatin (inhibitor, inhibition; pKd 6.9; human; PMID 8752942)